# D-arabino-hex-3-ulose-6-phosphate isomerase
KEGG reaction R05339

Equation
D-arabino-Hex-3-ulose 6-phosphate <=> D-Fructose 6-phosphate

Compounds
- D-Fructose 6-phosphate (C00085, C6H13O9P)
- D-arabino-Hex-3-ulose 6-phosphate (C06019, C6H13O9P)

Substrate-product pairs
- D-Fructose 6-phosphate / D-arabino-Hex-3-ulose 6-phosphate (RC00377)

Pathways
- Pentose phosphate pathway (map00030)
- Methane metabolism (map00680)
- Metabolic pathways (map01100)
- Microbial metabolism in diverse environments (map01120)
- Carbon metabolism (map01200)
- Biosynthesis of amino acids (map01230)

Modules
- Formaldehyde assimilation, ribulose monophosphate pathway (M00345)
- Pentose phosphate pathway, archaea, fructose 6P => ribose 5P (M00580)

Enzymes
- 6-phospho-3-hexuloisomerase (EC 5.3.1.27)

Orthologs
- 6-phospho-3-hexuloisomerase (hxlB, K08094)
- 3-hexulose-6-phosphate synthase / 6-phospho-3-hexuloisomerase (hps-phi, K13831)

Cross-references
- RHEA: 25903
